RBP4-mediated signaling pathways
Retinol-binding protein 4 in cardiovascular diseases: mechanisms and therapeutic perspectives. Jiefang Chen, et al. Front Cardiovasc Med. 2026 Jan 29;13(NA). PMC12894221, F1

Schematic representation of RBP4-mediated signaling pathways. Under physiological conditions, the binding of insulin-to-insulin receptors promotes the activation of PI3K/AKT, leading to the translocation of GLUT4 and promoting glucose metabolism. (a): Overexpression of mouse RBP4 or injection of purified human RBP4 recombinant protein into mice can inhibit insulin induced activation of PI3K/AKT. (b): Circulating RBP4 can recruit and activate JAK2 by binding to the adipocyte surface receptor STRA6, thereby promoting phosphorylation of STAT5. Subsequently, phosphorylated STAT5 enters the nucleus, causing the expression of target genes SOCS3 and PPAR-γ, which respectively inhibit the insulin signaling pathway and promote lipid aggregation. (c): RBP4 can promote the phosphorylation of NF-κB by binding to TLR4 receptors on the surface of macrophages, thereby promoting the formation of NLRP3 inflammasome, leading to the synthesis and release of IL-1β. IL-1β binds to IL-1βR on the surface of adipocytes and induce the inhibition of the insulin signaling pathway. (d): RBP4 binds to the pancreatic cell surface receptor STRA6, causing phosphorylation of JAK, which in turn leads to phosphorylation of STAT1. Phosphorylated STAT1 enters the nucleus and inhibits the expression of ISL1 gene, resulting in reduced insulin synthesis and secretion. (e): RBP4 binds to the TLR4 receptor on the surface of macrophages, causing phosphorylation of c-src and JNK. The phosphorylation of JNK can promote the phosphorylation and nuclear translocation of STAT1. The phosphorylated STAT1 binds to the promoter of CD36 to promote its expression, which then leads to increased cholesterol uptake and the formation of foam cells. (f): RBP4 can recruit and activate JAK2 by binding to the adipocyte surface receptor STRA6, thereby promoting phosphorylation of STAT5. Subsequently, phosphorylated STAT5 enters the nucleus, causing the expression of target genes PPAR-γ, leading to lipid aggregation. GLUT4, glucose transport protein 4; JAK2, Janus kinase 2; STAT5, signal transducer and activator of transcription 5; SOCS3, cytokine signaling 3; PI3K/AKT, phosphatidylinositol 3-kinase/protein kinase B; TLR4, toll-like receptor 4; NLRP3, nucleotide-binding domain and leucine-rich repeat containing protein 3; IL-1β, interleukin-1 beta; NFκB, nuclear factor kappa B; STRA6, stimulated by retinoic acid 6; STAT1, signal transducer and activator of transcription 1; ISL-1, insulin gene enhancer binding protein 1; JNK, jun N-terminal kinase; PPARγ, peroxisome proliferator-activated receptor gamma

Text mining of the figure suggests these Homo sapiens genes: RBP4, STRA6, JAK2, TLR4, SOCS3, NLRP3, CD36
